3-dehydroquinate synthase (EC 4.2.3.4): catalytic mechanism

Dehydroquinate synthase (DHQS) has long been regarded as a catalytic wonder due to its ability to perform several consecutive chemical reactions in one active site. DHQS performs the second step in the shikimate pathway, which is required for the synthesis of aromatic compounds in bacteria, microbial eukaryotes and plants. The fold of the C-terminal domain of DHQS shows no detectable structural relationships to known structures. The active site is located between the two domains. The C-terminal domain contains most of the residues involved in catalysis and in substrate and Zn(2+) binding. The crystal structure of DHQS shows an active site which possesses a variety of interactions between metal, dinucleotide, substrate analogue and protein.
Reference protein: Pentafunctional AROM polypeptide, aromA (P07547) of Aspergillus nidulans (strain FGSC A4 / ATCC 38163 / CBS 112.46 / NRRL 194 / M139) (Emericella nidulans)
Reaction: (2xi)-3-deoxy-7-O-phosphonato-beta-D-threo-hept-6-ulopyranosonate (CHEBI:136397) => 3-dehydroquinate (CHEBI:32364) + hydrogenphosphate (CHEBI:43474)

Catalytic residues:
- Arg264 (Arg264 in PDB 1dqs chain A, CATH 1.20.1090.10): electrostatic stabiliser, hydrogen bond donor, steric role
- His275 (His275 in PDB 1dqs chain A, CATH 1.20.1090.10): hydrogen bond acceptor, hydrogen bond donor, proton acceptor, proton donor
- Lys152 (Lys152 in PDB 1dqs chain A, CATH 3.40.50.1970): hydrogen bond donor, steric role
- Glu194 (Glu194 in PDB 1dqs chain A, CATH 1.20.1090.10): metal ligand
- His271 (His271 in PDB 1dqs chain A, CATH 1.20.1090.10): metal ligand
- His287 (His287 in PDB 1dqs chain A, CATH 1.20.1090.10): metal ligand
- Asn268 (Asn268 in PDB 1dqs chain A, CATH 1.20.1090.10): hydrogen bond donor, steric role
- Arg130 (Arg130 in PDB 1dqs chain B, CATH 3.40.50.1970): electrostatic stabiliser
- Lys250 (Lys250 in PDB 1dqs chain A, CATH 1.20.1090.10): electrostatic stabiliser, hydrogen bond donor, steric role
- Glu260 (Glu260 in PDB 1dqs chain A, CATH 1.20.1090.10): hydrogen bond acceptor, hydrogen bond donor, proton acceptor, proton donor

Mechanism proposal 1 (rating 3 of 3): General base catalysis is prompted by His275, which activates the water molecule (Wat7) to lose its hydrogen. This activated water then deprotonates the C5 hydroxyl of DHAP. In concert, the C5 oxygen forms a carbonyl and the C5 hydride is transferred to the C4 position of NAD+. A Zn(II) ion facilitates this step by polarising the hydroxyl group and stabilising the transition state. The phosphate of the intermediate removes the C6 proton, leading to the beta-elimination of the phosphate group. NADH transfers a hydride to the C5 position and the developing alkoxide is protonated by a water molecule, which is in turn protonated by His275. Zn(II) facilitates this reaction by polarising the carbonyl and stabilising the transient negative charge on the oxygen. A second general base catalysis is activated by an unknown base, possibly Arg260, accepting a proton from Wat20 and this is then stabilised by Asn268. Lys152 then stabilises the open ring, which reforms after a rotation about the C5-C6 bond and an intramolecular aldol condensation.
Step 1. His275 (activated by water) deprotonates a water molecule, which in turn deprotonates the alcohol of the sugar substrate at the C5 position. This forms a ketone group, and causes elimination of a hydride ion, which adds to NAD+.
Step 2. The phosphate deprotonates the C4 position, causing self elimination.
Step 3. NADH eliminates a hydride ion, which adds to the C5 position of the sugar ring, causing the ketone to be reduced and deprotonates water, which deprotonates the His275.
Step 4. Glu260 deprotonates water, which deprotonates the C2 alcohol of the sugar, cleaving the ring.
Step 5. The newly formed oxyanion initiates double bond rearrangement, and causes an intramolecular nucleophilic attack on the keto-group formed previously, reforming the ring structure.
Chemical components: intramolecular nucleophilic addition, cyclisation, charge delocalisation, intermediate collapse, decyclisation, intermediate terminated, aromatic bimolecular nucleophilic addition, cofactor used, bimolecular elimination, intermediate formation, proton transfer, intramolecular elimination, bimolecular nucleophilic addition, native state of cofactor regenerated, overall product formed, hydride transfer, proton relay, aldol addition, dephosphorylation, overall reactant used, aromatic unimolecular elimination by the conjugate base, native state of enzyme regenerated
References: Kinetic mechanism determination and analysis of metal requirement of dehydroquinate synthase from Mycobacterium tuberculosisH37Rv: an essential step in the function-based rational design of anti-TB drugs (PMID:20978656); Structure of dehydroquinate synthase reveals an active site capable of multistep catalysis. (PMID:9685163); Structure-based inhibitor discovery of Helicobacter pylori dehydroquinate synthase (PMID:18503755); [Value of a single oral dose of pindolol]. (PMID:IPR030960); doi:10.1021/ja961771z; Fluorinated substrates result in variable leakage of a reaction intermediate during catalysis by dehydroquinate synthase (PMID:21387027); Biophysical and kinetic analysis of wild-type and site-directed mutants of the isolated and native dehydroquinate synthase domain of the AROM protein (PMID:15273308); Ligand-induced Conformational Changes and a Mechanism for Domain Closure in Aspergillus nidulans Dehydroquinate Synthase (PMID:12614613); doi:10.1016/s0960-894x(01)00065-8; Biochemical and structural characterisation of dehydroquinate synthase from the New Zealand kiwifruit Actinidia chinensis (PMID:23916589); Crystal structure of dehydroquinate synthase from Thermus thermophilus HB8 showing functional importance of the dimeric state (PMID:15508124)
